Reaction: S-adenosyl-L-homocysteine + H(+) + tRNA containing N2-methylguanine = S-adenosyl-L-methionine + tRNA guanine
Mass and charge balanced.
Compounds:
- S-adenosyl-L-homocysteine (MNXM1102167; chebi:57856), C14H20N6O5S, charge 0, SMILES NC1=NC=NC2=C1N=CN2[C@@H]1O[C@H](CSCC[C@H]([NH3+])C(=O)[O-])[C@@H](O)[C@H]1O
- H(+) (MNXM1; mnx:PROTON), H, charge 1, SMILES [H+]
- tRNA containing N2-methylguanine (MNXM6427; keggC:C04158), C21H32N5O20P3*2, charge 0, SMILES [*][C@@H]1O[C@H](COP(=O)(O)O[C@H]2[C@@H](O)[C@H](N3C=NC4=C3N=C(NC)NC4=O)O[C@@H]2COP(=O)(O)O[C@H]2[C@@H](O)[C@H]([*])O[C@@H]2COP(=O)(O)O)[C@@H](O)[C@H]1O
- S-adenosyl-L-methionine (MNXM1363767; chebi:59789), C15H23N6O5S, charge 1, SMILES C[S+](CC[C@H]([NH3+])C(=O)[O-])C[C@H]1O[C@@H](N2C=NC3=C2N=CN=C3N)[C@H](O)[C@@H]1O
- tRNA guanine (MNXM735035; keggC:C01977), C20H30N5O20P3*2, charge 0, SMILES [*][C@@H]1O[C@H](COP(=O)(O)O[C@H]2[C@@H](O)[C@H](N3C=NC4=C3N=C(N)NC4=O)O[C@@H]2COP(=O)(O)O[C@H]2[C@@H](O)[C@H]([*])O[C@@H]2COP(=O)(O)O)[C@@H](O)[C@H]1O

The same reaction in each source database:
- KEGG: S-Adenosyl-L-methionine + tRNA guanine <=> S-Adenosyl-L-homocysteine + C04158

Names: S-adenosyl-L-methionine:tRNA guanine N2-methyltransferase; S-adenosyl-L-methionine:tRNA (guanine-N2-)-methyltransferase

Source identifiers: KEGG R00598
MetaNetX MNXR146983
